Left side:
- dGTP [dGTP(4−)]: CHEBI:61429; formula C10H12N5O13P3, charge -4; SMILES Nc1nc2c(ncn2[C@H]2C[C@H](O)[C@@H](COP(=O)([O-])OP(=O)([O-])OP(=O)([O-])[O-])O2)c(=O)[nH]1
- 2 x H2O [water]: CHEBI:15377; formula H2O, charge 0; SMILES O
Right side:
- dGMP [2'-deoxyguanosine 5'-monophosphate(2−)]: CHEBI:57673; formula C10H12N5O7P, charge -2; SMILES Nc1nc2c(ncn2[C@H]2C[C@H](O)[C@@H](COP(=O)([O-])[O-])O2)c(=O)[nH]1
- 2 x phosphate [hydrogenphosphate]: CHEBI:43474; formula HO4P, charge -2; SMILES O=P([O-])([O-])O
- 2 x H(+) [hydron]: CHEBI:15378; formula H, charge 1; SMILES [H+]
Reaction SMILES (left to right): N/C1=N/C2=C(N=CN2[C@H]2C[C@H](O)[C@@H](COP(=O)([O-])OP(=O)([O-])OP(=O)([O-])[O-])O2)C(=O)N1.[H]O[H].[H]O[H]>>NC1=NC2=C(N=CN2[C@H]2C[C@H](O)[C@@H](COP(=O)([O-])[O-])O2)C(=O)N1.O=P([O-])([O-])O.O=P([O-])([O-])O.[H+].[H+]
Status: approved, chemically balanced.

Literature: PMID:15576788

These participants make up RHEA:64932: dGTP + 2 H2O = dGMP + 2 phosphate + 2 H(+)
Cross-references: MetaCyc RXN-14208
Comment: Multi-step reaction: RHEA:64936 and RHEA:64940.
Specific form of: a 2'-deoxyribonucleoside 5'-triphosphate + 2 H2O = a 2'-deoxyribonucleoside 5'-phosphate + 2 phosphate + 2 H(+) (RHEA:64912)
